Olfr78 (MGI:MGI:2157548)
Organism: Mus musculus
Type: Gene Ontology causal activity model

Annotated activities:
- Or51e2 acts causally upstream of or within G protein-coupled receptor signaling pathway [PMID 14611657]
- Or51e2 acts causally upstream of or within sensory perception of smell [PMID 11707321]
- Or51e2 has olfactory receptor activity [PMID 11069588]
Other statements:
- Or51e2 (located in membrane) [PMID 14611657]
- Or51e2 (located in plasma membrane) [PMID 11707321]